# cyclin D6, plant
KEGG ortholog K18812
Symbol: CYCD6

## Functional classification
  KEGG Orthology (KO) > Not Included in Pathway or Brite > Unclassified: signaling and cellular processes > Signaling proteins

## Genes in model organisms
  Arabidopsis thaliana (thale cress): CYCD6;1
  Oryza sativa japonica (Japanese rice): CYCD6-1

## References
  Wang G et al. Genome-wide analysis of the cyclin family in Arabidopsis and comparative phylogenetic analysis of plant cyclin-like proteins. Plant Physiol 135:1084-99 (2004) doi:10.1104/pp.104.040436
